hexitol
Homo sapiens, Comparative Toxicogenomics Database, MeSH C543192

Effects on cell and tissue processes:
- [aristolochic acid I affects cellular metabolic process] which results in increased abundance of hexitol, in Kidney, Cell Line (PMID 33212167)
